tetrabromobisphenol A
Carassius gibelio, Comparative Toxicogenomics Database, MeSH C020806

Interactions in context:
- CYP1A protein results in increased metabolism of tetrabromobisphenol A (PMID 22417763)
- CYP3A4 protein results in increased metabolism of tetrabromobisphenol A (PMID 22417763)
